Organism: Bacillus anthracis (strain CDC 684 / NRRL 3495)

Sub-pathway: L-isoleucine from 2-oxobutanoate
Step 3 of 4: Dihydroxy-acid dehydratase, gene ilvD (BAMEG_2739), UniProt C3L6P6, EC 4.2.1.9
  (2R)-2,3-dihydroxy-3-methylbutanoate => 3-methyl-2-oxobutanoate + H2O [RHEA:24809]
  (2R,3R)-2,3-dihydroxy-3-methylpentanoate => (S)-3-methyl-2-oxopentanoate + H2O [RHEA:27694]
  Cofactors: [2Fe-2S] cluster, Mg(2+)
  Evidence for the pathway: by sequence model

Pathway: L-isoleucine biosynthesis (amino-acid biosynthesis) in Bacillus anthracis (strain CDC 684 / NRRL 3495).
